Reaction: NADH + 2-oxobutanoate + H(+) + NH4(+) = (2S)-2-aminobutanoate + NAD(+) + H2O
Mass and charge balanced.
Compounds:
- NADH (MNXM10; chebi:57945), C21H27N7O14P2, charge -2, SMILES NC(=O)C1=CN([C@@H]2O[C@H](COP(=O)([O-])OP(=O)([O-])OC[C@H]3O[C@@H](N4C=NC5=C4N=CN=C5N)[C@H](O)[C@@H]3O)[C@@H](O)[C@H]2O)C=CC1
- 2-oxobutanoate (MNXM159; chebi:16763), C4H5O3, charge -1, SMILES CCC(=O)C(=O)[O-]
- H(+) (MNXM1; mnx:PROTON), H, charge 1, SMILES [H+]
- NH4(+) (MNXM729302; chebi:28938), H4N, charge 1, SMILES [H][N+]([H])([H])[H]
- (2S)-2-aminobutanoate (MNXM17054; chebi:74359), C4H9NO2, charge 0, SMILES CC[C@H]([NH3+])C(=O)[O-]
- NAD(+) (MNXM8; chebi:57540), C21H26N7O14P2, charge -1, SMILES NC(=O)C1=CC=C[N+]([C@@H]2O[C@H](COP(=O)([O-])OP(=O)([O-])OC[C@H]3O[C@@H](N4C=NC5=C4N=CN=C5N)[C@H](O)[C@@H]3O)[C@@H](O)[C@H]2O)=C1
- H2O (WATER; mnx:WATER), H2O, charge 0, SMILES [H]O[H]

The same reaction in each source database:
- Rhea: (2S)-2-aminobutanoate + NAD(+) + H2O = 2-oxobutanoate + NH4(+) + NADH + H(+)
- SABIO-RK: NAD+ + H2O + L-alpha-Aminobutyrate = NADH + H+ + NH3 + 2-Oxobutyrate

Names: valine dehydrogenase (NADP(+))
EC numbers: 1.4.1.8 (valine dehydrogenase (NADP(+)))
Source identifiers: Rhea 37259, SABIO-RK 11941
MetaNetX MNXR127031
